Protein complexes predicted from mass spectrometry experiments, hu.MAP 3.0, confidence level 1 of 6 (1 is the highest)
Organism: Homo sapiens

Complex 03160.1: CELF1, MTBP
Complex 03161.1: TOPBP1, RHNO1, DNAJC4
Complex 03162.1: NT5C2, SNX15, HOXC10
Complex 03163.1: TEF, ZFYVE21
Complex 03164.1: MYBL1, MYBL2, RBL1, LIN52, LIN9, LIN54, LIN37, TESMIN
Complex 03165.1: ADGRF1, LYPD1
Complex 03166.1: PDZD11, DOK4
Complex 03167.1: GMPS, UBE2L3
Complex 03168.1: TATDN1, MRM2
Complex 03169.1: MYL3, MYL6, MYH14
Complex 03170.1: CSDE1, EIF4H, ZNFX1
Complex 03171.1: RNFT1, GPR88
Complex 03172.1: PRMT9, PNKD
Complex 03173.1: POTEB, POTEB3, Q86YR6, SCML2
Complex 03174.1: SIAH2, PRR20C, EXOC3L2, SIAH1, JSRP1
Complex 03175.1: ILKAP, MAB21L2
Complex 03176.1: ARL5B, ARL5A
Complex 03177.1: BICDL2, CARD9
Complex 03178.1: TNNI3, TNNC1
Complex 03179.1: KLRC4, KLRC2, LHFPL2
Complex 03180.1: CLASP2, MTCL2, MARK2, MTCL1
Complex 03181.1: TAS1R2, QTRT1
Complex 03182.1: TNRC6C, AGO1
Complex 03183.1: ATG7, ATG10, RWDD2A
Complex 03184.1: UPK1A, OPLAH, AGR2, ALDH1A1, ME1, MYH14, NIBAN2
Complex 03185.1: VCAM1, PTPN4
Complex 03186.1: GP5, CLN3, SNX19, UBIAD1
Complex 03187.1: NCR1, F3, LGALS12
Complex 03188.1: SOCS3, ELOC, ELOB, AMBRA1
Complex 03189.1: TMEM87A, SLC7A6
Complex 03190.1: ZER1, TNS4
Complex 03191.1: DEGS1, NPLOC4, UFD1
Complex 03192.1: CRYGD, IL10, EMCN
Complex 03193.1: TFAP2A, TFAP2D, TFAP2B, TMOD2
Complex 03194.1: ITGA1, NECTIN1
Complex 03195.1: HNRNPC, PABPC4L, NCBP1
Complex 03196.1: SCYL2, SMAP2, SLC22A12
Complex 03197.1: TBL1X, NCOR1, GPS2, ANKRD11, WDR87, TBL1XR1, SETD5, NCOR2
Complex 03198.1: ARL6IP4, USP42, CWC25
Complex 03199.1: CD226, OR52N5, ABHD8
